Organism: Campylobacter hominis (strain ATCC BAA-381 / DSM 21671 / CCUG 45161 / LMG 19568 / NCTC 13146 / CH001A)

Member: Bifunctional protein GlmU, gene glmU (CHAB381_0968), UniProt A7I1Y8, EC 2.7.7.23, 2.3.1.157
  alpha-D-glucosamine 1-phosphate + acetyl-CoA = N-acetyl-alpha-D-glucosamine 1-phosphate + CoA + H(+) [RHEA:13725]
  N-acetyl-alpha-D-glucosamine 1-phosphate + UTP + H(+) = UDP-N-acetyl-alpha-D-glucosamine + diphosphate [RHEA:13509]
  Cofactors: Mg(2+)
  Location: Cytoplasm
  Function: Catalyzes the last two sequential reactions in the de novo biosynthetic pathway for UDP-N-acetylglucosamine (UDP-GlcNAc). The C-terminal domain catalyzes the transfer of acetyl group from acetyl coenzyme A to glucosamine-1-phosphate (GlcN-1-P) to produce N-acetylglucosamine-1-phosphate (GlcNAc-1-P), which is converted into UDP-GlcNAc by the transfer of uridine 5-monophosphate (from uridine 5-triphosphate), a reaction catalyzed by the N-terminal domain.
  Evidence for the pathway: by sequence model

Pathway: LPS lipid A biosynthesis (bacterial outer membrane biogenesis) in Campylobacter hominis (strain ATCC BAA-381 / DSM 21671 / CCUG 45161 / LMG 19568 / NCTC 13146 / CH001A).
